Circadian rhythm pathway identified as one of the significant pathways by the IPA
High Levels of Prebiotic Resistant Starch in Diet Modulate Gene Expression and Metabolomic Profile in Pancreatic Cancer Xenograft Mice. Concetta Panebianco, et al. Nutrients. 2019 Apr;11(4):709. PMC6521226, Figure 5

The circadian rhythm pathway identified as one of the significant pathways by the IPA. The genes of the up-regulated RS vs. CTRL are highlighted in pink.

Text mining of the figure suggests these Homo sapiens genes: VIP, BMAL1, CLOCK, AVP
